Curated chemical-gene interactions, Comparative Toxicogenomics Database
Organism: Hypomesus transpacificus

The compound affects the expression of mRNA:
- B2M, CASP1, CASP3, CHIA.2, CPA1, CTSH, EPD, FEL, GDPD1, HHATLA, HPX, MAP1LC3A, NR1I2, ST8SIA4, TIMP2, TTN.1, TTN.2 (PMID 20003521)

Compound: fenvalerate (MeSH C017690)
